7,8-dihydroneopterin triphosphate biosynthesis in Pseudomonas putida (strain W619)

Class: Cofactor biosynthesis

Sub-pathway: 7,8-dihydroneopterin triphosphate from GTP
Step 1 of 1: GTP cyclohydrolase FolE2, gene folE2 (PputW619_5141), UniProt B1JFN3, EC 3.5.4.16
  GTP + H2O = 7,8-dihydroneopterin 3'-triphosphate + formate + H(+) [RHEA:17473]
  Evidence for the pathway: by sequence model
